AMP biosynthesis via salvage pathway in Tropheryma whipplei (strain TW08/27) (Whipple's bacillus)

Class: Purine metabolism

Sub-pathway: AMP from ADP
Step 1 of 1: Adenylate kinase, gene adk (TW226), UniProt Q83I60, EC 2.7.4.3
  AMP + ATP = 2 ADP [RHEA:12973]
  Location: Cytoplasm
  Evidence for the pathway: by sequence model
